Organism: Homo sapiens
Source: CORUM
Cell line: HUVECs, ANG-1-stimulated
Purification: anti tag coimmunoprecipitation; pull down
Reference: PMID 18425119

Subunits (3):
- ANGPT1 (angiopoietin 1): Angiopoietin-1
- PTPRB (protein tyrosine phosphatase receptor type B): Receptor-type tyrosine-protein phosphatase beta
- TEK (TEK receptor tyrosine kinase): Angiopoietin-1 receptor

Complex: ANGPT1-PTPRB-TEK complex
Angiopoietin-1 (Ang1), which is required for vascular remodeling and vessel integrity, interacts with the receptor Tie2 (TEK) and induces the formation of distinct Tie2 signalling complexes in contacting versus motile cells. Cotransfection with Tie2 (TEK), but not with Tie1, induces colocalization of VE-PTP (PTPRB) with Tie2 (TEK) in cell-cell contacts, whereas in the absence of cell-cell contacts VE-PTP did not significantly colocalize with Tie2 (TEK). This suggests, that Ang1 directly bridges Tie2 (TEK) receptors between the two cell surfaces.
Synonyms: ANGPT1-TIE2-VE-PTP complex
Functions: response to peptide hormone; regulation of angiogenesis; Tie signaling pathway; cell-cell adhesion
